Curated chemical-gene interactions, Comparative Toxicogenomics Database
Organism: Homo sapiens

The compound results in decreased expression of protein:
- HSD11B2 (PMID 11082157)

Compound: Cosyntropin (MeSH D003366)
